Organism: Shewanella putrefaciens (strain CN-32 / ATCC BAA-453)

Sub-pathway: L-glutamate and succinate from L-arginine
Step 2 of 5: N-succinylarginine dihydrolase, gene astB (Sputcn32_2251), UniProt A4Y7N9, EC 3.5.3.23
  N(2)-succinyl-L-arginine + 2 H2O + 2 H(+) = N(2)-succinyl-L-ornithine + 2 NH4(+) + CO2 [RHEA:19533]
  Evidence for the pathway: by sequence model
Step 4 of 5: N-succinylglutamate 5-semialdehyde dehydrogenase, gene astD (Sputcn32_0647), UniProt A4Y344, EC 1.2.1.71
  N-succinyl-L-glutamate 5-semialdehyde + NAD(+) + H2O = N-succinyl-L-glutamate + NADH + 2 H(+) [RHEA:10812]
  Evidence for the pathway: by sequence model
Step 5 of 5: Succinylglutamate desuccinylase, gene astE (Sputcn32_1884), UniProt A4Y6M4, EC 3.5.1.96
  N-succinyl-L-glutamate + H2O = L-glutamate + succinate [RHEA:15169]
  Cofactors: Zn(2+)
  Evidence for the pathway: by sequence model

Pathway: L-arginine degradation via AST pathway (amino-acid degradation) in Shewanella putrefaciens (strain CN-32 / ATCC BAA-453).
